Relations of Homo sapiens LINC00165 in Comparative Toxicogenomics Database, through Pathway Commons

LINC00165 is affected by propofol [PMID 35238236].